EC 2.3.1.245: 3-hydroxy-5-phosphooxypentane-2,4-dione thiolase

Other names: 3-hydroxy-5-phosphonooxypentane-2,4-dione thiolase
Class: Transferases (EC 2.-.-.-) > Acyltransferases (EC 2.3.-.-) > Transferring groups other than amino-acyl groups (EC 2.3.1.-)
Reaction catalysed:
- dihydroxyacetone phosphate + acetyl-CoA = 3-hydroxy-2,4-dioxopentyl phosphate + CoA
Rhea reactions: dihydroxyacetone phosphate + acetyl-CoA = 3-hydroxy-2,4-dioxopentyl phosphate + CoA (RHEA:44736)
Comments:
- The enzyme participates in a degradation pathway of the bacterial quorum-sensing autoinducer molecule AI-2.

Swiss-Prot proteins (27 in 27 organisms):
- Enterobacter sp. (strain 638): lsrF (A4WER0)
- Escherichia coli (strain ATCC 8739 / DSM 1576 / NBRC 3972 / NCIMB 8545 / WDCM 00012 / Crooks): lsrF (B1IRU3)
- Escherichia coli (strain K12 / DH10B): lsrF (B1XEA5)
- Escherichia coli (strain K12): lsrF (P76143)
- Escherichia coli (strain SMS-3-5 / SECEC): lsrF (B1LF98)
- Escherichia coli O139:H28 (strain E24377A / ETEC): lsrF (A7ZLX4)
- Escherichia coli O157:H7: lsrF (Q8XAZ1)
- Escherichia coli O9:H4 (strain HS): lsrF (A8A070)
- Klebsiella pneumoniae subsp. pneumoniae (strain ATCC 700721 / MGH 78578): lsrF (A6TEB4)
- Photorhabdus laumondii subsp. laumondii (strain DSM 15139 / CIP 105565 / TT01) (Photorhabdus luminescens subsp. laumondii): lsrF (Q7N2D6)
- Salmonella choleraesuis (strain SC-B67): lsrF (Q57HD9)
- Salmonella paratyphi A (strain ATCC 9150 / SARB42): lsrF (Q5PJE3)
- Salmonella paratyphi B (strain ATCC BAA-1250 / SPB7): lsrF (A9MZG5)
- Salmonella typhi: lsrF (Q8Z2X9)
- Salmonella typhimurium (strain LT2 / SGSC1412 / ATCC 700720): lsrF (Q8ZKQ0)
- Shigella flexneri: lsrF (Q83L15)
- Shigella flexneri serotype 5b (strain 8401): lsrF (Q0T4L4)
- Yersinia enterocolitica serotype O:8 / biotype 1B (strain NCTC 13174 / 8081): lsrF (A1JJ51)
- Yersinia pestis: lsrF (Q7CG47)
- Yersinia pestis (strain Pestoides F): lsrF (A4TQL9)
- Yersinia pestis bv. Antiqua (strain Angola): lsrF (A9R0S6)
- Yersinia pestis bv. Antiqua (strain Antiqua): lsrF (Q1C134)
- Yersinia pestis bv. Antiqua (strain Nepal516): lsrF (Q1CN19)
- Yersinia pseudotuberculosis serotype I (strain IP32953): lsrF (Q66EZ3)
- Yersinia pseudotuberculosis serotype IB (strain PB1/+): lsrF (B2K3F7)
- Yersinia pseudotuberculosis serotype O:1b (strain IP 31758): lsrF (A7FMK1)
- Yersinia pseudotuberculosis serotype O:3 (strain YPIII): lsrF (B1JLQ4)
